# Operon: DNA/RNA Processing (SMP0002237, PW002305)

Organism: Escherichia coli
Category: Protein

## Summary
The rpoZ-spoT-trmH-recG operon in E. coli contais four genes that encode proteins involved in DNA and RNA processing. The operon can be repressed by the RNA polymerase-binding transcription factor DksA - ppGpp complex. This complex forms when levels of ppGpp are increased in the cell, typically in conditions where there is a shortage of amino acids, and it inhibits binding of RNA polymerase to the promoter. This helps to slow bacterial translation, preserving the amino acids that are present. The first gene in the operon, rpoZ, encodes DNA-directed RNA polymerase subunit omega, one of the three different proteins in the DNA-directed RNA polymerase complex. It is used in the cell to promote the assembly of RNA polymerase and the initiation of transcription. The second gene, spoT, encodes the bifunctional (p)ppGpp synthase and hydrolase SpoT, an enzyme that can either produce or degrade ppGpp, depending on the current conditions in the cell. The third gene, trmH, encodes tRNA guanosine-2'-O-methyltransferase, an enzyme that catalyzes the methylation of some tRNAs. The final gene, recG, encodes the ATP-dependent DNA helicase recG, a helicase that is important for both DNA repair and recombination.

## Steps
1. RNA polymerase sigma 70 (rpoC, rpoB, rpoA, rpoD) => RNA polymerase sigma 70 (rpoC, rpoB, rpoA, rpoD) (the change is not specified)
2. RNA polymerase sigma 70 (rpoC, rpoB, rpoA, rpoD) => Promoter + RNA polymerase sigma 70 (rpoC, rpoB, rpoA, rpoD)

## Proteins
DNA-directed RNA polymerase subunit beta (rpoB, P0A8V2); DNA-directed RNA polymerase subunit beta' (rpoC, P0A8T7); RNA polymerase, sigma 70 (sigma D) factor (rpoD, P00579); DNA-directed RNA polymerase subunit alpha (rpoA, P0A7Z4)

## References
PMID 8390989, PMID 14529615, PMID 1544582, PMID 21402902, PMID 2646273